Adverse outcome pathway for mitochondrial complex 1 (C1) inhibition
Organism: Homo sapiens. WikiPathways WP4914.
Classified as: altered energy metabolic pathway; immune response pathway; Fanconi-like syndrome; Parkinson's disease

Adverse Outcome Pathway (AOP) network for mitochondrial Complex 1 (C1) inhibition leading to adverse outcomes in kidney, brain and liver.
Adverse Outcome Pathways (AOPs), in general, are defined as a sequence of key events that begins with a molecular initiating event (MIE) and leads to an Adverse Outcome. At that level, AOPs are described in the AOPWiki. This AOP network is based on 3 AOPs: AOPwiki:3, AOPwiki:273 and AOPwiki:276.

Interactions:
- Rotenone -> [Inhibition of mitochondrial Complex I]
- [Inhibition of mitochondrial Complex I] -> Decreased Na/K ATPase activity; Mitochondrial dysfunction ([Decreased mitochondrial oxidative phosphorylation])
- Decreased Na/K ATPase activity; Mitochondrial dysfunction ([Decreased mitochondrial oxidative phosphorylation]) -> [Impaired proteostasis]
- Decreased Na/K ATPase activity; Mitochondrial dysfunction ([Decreased mitochondrial oxidative phosphorylation]) -> [Increased ROS]
- [Impaired proteostasis] -> [UPR]
- [Impaired proteostasis] -> Cell death ([Autophagy], [Necrosis], [Apoptosis], [Ferroptosis])
- [UPR] -> Cell death ([Autophagy], [Necrosis], [Apoptosis], [Ferroptosis])
- [UPR] -> Kidney injury
- [UPR] -> Brain injury
- Cell death ([Autophagy], [Necrosis], [Apoptosis], [Ferroptosis]) -> Brain injury
- Cell death ([Autophagy], [Necrosis], [Apoptosis], [Ferroptosis]) -> Liver injury
- Cell death ([Autophagy], [Necrosis], [Apoptosis], [Ferroptosis]) -> [Decreased proximal tubule vectorial transport]
- Brain injury -> [Degeneration of DA neurons of nigrostratial pathway]
- [Degeneration of DA neurons of nigrostratial pathway] <-> [Neuroinflammation]
- [Degeneration of DA neurons of nigrostratial pathway] -> [Parkinsonian motor deficits]
- [Decreased proximal tubule vectorial transport] -> Chemical induced Fanconi syndrome
- Kidney injury -> [Decreased proximal tubule vectorial transport]
- [Increased ROS] -> Cell death ([Autophagy], [Necrosis], [Apoptosis], [Ferroptosis])
- Deguelin -> [Inhibition of mitochondrial Complex I]

Metabolites: Deguelin, Rotenone

Linked pathways: Autophagy; Necrosis; Degeneration of DA neurons of nigrostratial pathway; Decreased proximal tubule vectorial transport; Decreased mitochondrial oxidative phosphorylation; Parkinsonian motor deficits; Apoptosis; Ferroptosis; Neuroinflammation; Inhibition of mitochondrial Complex I; Increased ROS; Impaired proteostasis; UPR
Diagram labels: Kidney; Brain; Liver